Dihydroorotase (URA4, YLR420W, UniProt P20051); also called DHOase

Organism: Saccharomyces cerevisiae S288C
EC: 3.5.2.3
Location: Cytoplasmic
General function: Involved in dihydroorotase activity
Specific function: (S)-dihydroorotate + H(2)O = N-carbamoyl-L- aspartate

Pathways:
Pyrimidine metabolism (PW002469); Pyrimidine metabolism (ec00240)

Reactions:
N-Carbamoyl-L-aspartate + hydron => water + 4,5-Dihydroorotic acid
water + L-Dihydroorotic acid <=> Ureidosuccinic acid + hydron

Metabolites:
Ureidosuccinic acid; L-Dihydroorotic acid; hydron; water; N-Carbamoyl-L-aspartate; 4,5-Dihydroorotic acid

Gene Ontology:
Function: hydrolase activity; hydrolase activity, acting on carbon-nitrogen (but not peptide) bonds; hydrolase activity, acting on carbon-nitrogen (but not peptide) bonds, in cyclic amides; dihydroorotase activity; catalytic activity
Process: cellular metabolic process; cellular aromatic compound metabolic process; nucleobase metabolic process; pyrimidine base metabolic process; pyrimidine base biosynthetic process; metabolic process

References:
PMID 2897615, PMID 9169871, PMID 14562106